Mfsd12 (MGI:MGI:3604804)
GO-CAM causal activity model. Organism: Mus musculus.

Annotated activities:
- Mfsd12 acts causally upstream of or within hair follicle development (results in development of hair) [MGI:MGI:60250]
- Mfsd12 acts causally upstream of or within pigmentation (occurs in hair) [MGI:MGI:60250]